Acetaldehyde
Gallus gallus, Comparative Toxicogenomics Database, MeSH D000079

Interactions in context:
- FANCD2 gene mutant form results in increased susceptibility to Acetaldehyde (PMID 18056434)
